Pathway: L-histidine degradation into L-glutamate
Organism: Paraburkholderia xenovorans (strain LB400)

Class: Amino-acid degradation

Sub-pathway: N-formimidoyl-L-glutamate from L-histidine
Step 3 of 3: Imidazolonepropionase, gene hutI (Bxeno_A1496), UniProt Q141F5, EC 3.5.2.7
  4-imidazolone-5-propanoate + H2O = N-formimidoyl-L-glutamate [RHEA:23660]
  Cofactors: Zn(2+), Fe(3+)
  Location: Cytoplasm
  Evidence for the pathway: by sequence model

Sub-pathway: L-glutamate from N-formimidoyl-L-glutamate (hydrolase route)
Step 1 of 1: Formimidoylglutamase, gene hutG (Bxeno_B0971), UniProt Q13PQ0, EC 3.5.3.8
  N-formimidoyl-L-glutamate + H2O = formamide + L-glutamate [RHEA:22492]
  Cofactors: Mn(2+)
  Function: Catalyzes the conversion of N-formimidoyl-L-glutamate to L-glutamate and formamide.
  Evidence for the pathway: by sequence model
